Tetranitromethane
Cricetulus griseus, Comparative Toxicogenomics Database, MeSH D013774

Interactions in context:
- alpha-hydroxybenzoylglycine inhibits the reaction [Tetranitromethane results in decreased activity of PAM protein] (PMID 16704972)
- Tetranitromethane results in increased acetylation of and results in decreased activity of PAM protein (PMID 16704972)
